Relations of Homo sapiens MSRB2 in Comparative Toxicogenomics Database, through Pathway Commons
Pathway Commons computed the links between genes from records about chemicals. Many just mean that two genes share a chemical or a treatment in the cited papers.

MSRB2 has its expression controlled by INS [PMID 28628672]; NOG [PMID 27188386].
MSRB2 is affected by 17beta-estradiol [PMID 22574217]; 2,3,7,8-tetrachlorodibenzodioxine [PMID 19770486, 23152189]; 3-isobutyl-1-methyl-7H-xanthine [PMID 28628672]; 4,4'-sulfonyldiphenol [PMID 28628672]; 5-azacytidine [PMID 19194470]; Arsenic Trioxide [PMID 15725085]; CGP 52608 [PMID 28238834]; Dithiothreitol [PMID 16735467]; acrylamide [PMID 28959563, 32763439]; all-trans-retinoic acid [PMID 33167477]; benzo[a]pyrene [PMID 21715664, 22228805, 22316170, 27901495]; bisphenol A [PMID 25181051, 25912373, 28628672, 31601247, 32622090]; bisphenol F [PMID 28628672]; butanal [PMID 26079696]; cadmium atom [PMID 35301059]; copper(II) sulfate [PMID 19549813]; cyclosporin A [PMID 20106945]; dexamethasone [PMID 28628672]; diethylstilbestrol [PMID 36621641]; dorsomorphin [PMID 27188386]; doxorubicin [PMID 26873546, 29803840]; ethyl methanesulfonate [PMID 23649840]; indometacin [PMID 28628672]; menadione [PMID 20044591]; methylmercury chloride [PMID 28001369].
MSRB2 is affected by nickel atom [PMID 25583101]; paracetamol [PMID 29067470]; silicon dioxide [PMID 25895662]; sodium dodecyl sulfate [PMID 31734321]; testosterone [PMID 33359661]; thapsigargin [PMID 22378314]; tunicamycin [PMID 22378314]; urethane [PMID 28818685]; valproic acid [PMID 21427059, 23179753, 25979313, 26272509, 27188386].
MSRB2 is in a complex with RORA.